spore germination protein KA
KEGG ortholog K06295
Symbol: gerKA

Functional classification
- KEGG Orthology (KO) > Not Included in Pathway or Brite > Unclassified: signaling and cellular processes > Cell growth

Genes in model organisms
- Bacillus subtilis subsp. subtilis 168: gerKA

References
- Setlow P. Spore germination. Curr Opin Microbiol 6:550-6 (2003) PMID:14662349
- Hinc K et al. Expression of genes coding for GerA and GerK spore germination receptors is dependent on the protein phosphatase PrpE. J Bacteriol 188:4373-83 (2006) PMID:16740944
- Guidi-Rontani C et al. Identification and characterization of a germination operon on the virulence plasmid pXO1 of Bacillus anthracis. Mol Microbiol 33:407-14 (1999) PMID:10411756
